# tbxa2r, thromboxane A2 receptor (Danio rerio)

Lipid-related gene in the LIPID MAPS Proteome Database (LMP012342). Gene ID 102216340. UniProt T2HVK6.

Similarity: Belongs to the G-protein coupled receptor 1 family.
GO function: thromboxane A2 receptor activity (IDA)
GO process: thromboxane A2 signaling pathway (IDA)
GO component: integral component of membrane (IEA)
Domains: GPCR, rhodopsin-like, 7TM; G protein-coupled receptor, rhodopsin-like; Prostanoid receptor; Thromboxane receptor